Increase, Mutations in Critical Genes
Key event 876, AOP-Wiki

Level of organisation: Molecular
Cell type: eukaryotic cell
Component: process mutation (D009154), object deoxyribonucleic acid (CHEBI:16991), action increased
Upstream events: Increase, Cell Proliferation
Downstream events: Increase, Site of Contact Nasal Tumors
Taxa (evidence): rat (high), mouse (high), human (high)

Part of:
- Intracellular Acidification Induced Olfactory Epithelial Injury Leading to Site of Contact Nasal Tumors (AOP 136, as key event)
- Deposition of Energy by Ionizing Radiation leading to Acute Myeloid Leukemia (AOP 432, as key event)

How it works:
Respiratory metaplasia requires increases in cell division of local stem cells, which replace olfactory specific cell types with respiratory tissue cell types. The same process occurs during squamous metaplasia. Cell division during respiratory metaplasia occurs under conditions of cellular stress and cytotoxicity, both of which can increase the probability of mutation, as cells exert less effective control over fidelity of the genome[1].

How it is measured or detected:
Although the presence of tumors implies accumulation of DNA mutations[2], and increased cell division is known to increase mutations[3], direct measurement in vivo is challenging. Traditional methods of assessing the mutagenic potential of acetate ester metabolites[4], for example in vitro systems such as the AMES assay, are appropriate for assessing the direct mutagenic potential[5], but not for the indirect mutagenic potential of cell proliferation induced by respiratory metaplasia. Transgenic models, for example Big Blue [6] are capable of measuring specific types of DNA damage in vivo.

Taxonomic applicability:
DNA mutation is an obligate step in carcinogenesis.

References:
- ↑ Cohen and Ellwein (1991). Genetic errors, cell proliferation, and carcinogenesis. Cancer Res. 51: 6493-6505, Cohen, Purtilo and Ellwein (1991). Ideas in pathology. Pivotal role of increased cell proliferation in human carcinogenesis. Mod Pathol. 4: 371-382, Cohen (1995). Role of cell proliferation in regenerative and neoplastic disease. Toxicol Lett. 82-83: 15-21, Counts and Goodman (1995). Principles underlying dose selection for, and extrapolation from, the carcinogen bioassay: dose influences mechanism. Regul Toxicol Pharmacol. 21: 418-421
- ↑ Bertram (2000). The molecular biology of cancer. Mol Aspects Med. 21: 167-223, Hanahan and Weinberg (2000). The hallmarks of cancer. Cell. 100: 57-70
- ↑ Preston-Martin, Pike, Ross, Jones and Henderson (1990). Increased cell division as a cause of human cancer. Cancer Res. 50: 7415-7421, Cohen, Purtilo and Ellwein (1991). Ideas in pathology. Pivotal role of increased cell proliferation in human carcinogenesis. Mod Pathol. 4: 371-382
- ↑ Albertini (2013). Vinyl acetate monomer (VAM) genotoxicity profile: relevance for carcinogenicity. Crit Rev Toxicol. 43: 671-706
- ↑ Albertini (2013). Vinyl acetate monomer (VAM) genotoxicity profile: relevance for carcinogenicity. Crit Rev Toxicol. 43: 671-706
- ↑ Manjanatha, Shelton, Aidoo, Lyn-Cook and Casciano (1998). Comparison of in vivo mutagenesis in the endogenous Hprt gene and the lacI transgene of Big Blue(R) rats treated with 7, 12-dimethylbenz[a]anthracene. Mutat Res. 401: 165-178